Organism: Mus musculus
Source: PhosphoSitePlus regulatory sites

Modified sites with a known effect (1):
- K668 sumoylation: ILQQHKLkMEKERNA | process: transcription, induced | PMID 20555024

Protein: Ncor2 (nuclear receptor co-repressor 2)
Protein type: Nuclear receptor co-regulator; Transcription, coactivator/corepressor
UniProt: Q9WU42
